MNXR159841: O-antigen group O:13 polymerase yielding a very long O antigen chain length (100 repeat units)

Reaction: Periplasmic O antigen group O:13 polysaccharide with a very long chain length (100 repeat units) (MNXM1092291) + 99 undecaprenyl diphosphate (MNXM1364680) = 100 Periplasmic O antigen group O:13 repeat unit on undecaprenyl diphosphate carrier (MNXM1094398)
Not balanced or not checked.

The same reaction in each source database:
- BiGG OA13PVL (O-antigen group O:13 polymerase yielding a very long O antigen chain length (100 repeat units)): 99 Undecaprenyl diphosphate + Periplasmic O antigen group O:13 polysaccharide with a very long chain length (100 repeat units) = 100 Periplasmic O antigen group O:13 repeat unit on undecaprenyl diphosphate carrier
